Reaction: an [apo BCAA dehydrogenase E2 protein] N6-S-[2-methylpropanoyl]dihydrolipoyl-L-lysine + CO2 = H(+) + a [BCAA dehydrogenase E2 protein] N6-lipoyl-L-lysine + 3-methyl-2-oxobutanoate
Mass and charge balanced.

The same reaction in each source database:
- MetaCyc: 3-methyl-2-oxobutanoate + a [BCAA dehydrogenase E2 protein] N6-lipoyl-L-lysine + H+ <=> an [apo BCAA dehydrogenase E2 protein] N6-S-[2-methylpropanoyl]dihydrolipoyl-L-lysine + CO2

Names: 3-methyl-2-oxobutanoate dehydrogenase (2-methylpropanoyl-transferring)
EC numbers: 1.2.4.4 (3-methyl-2-oxobutanoate dehydrogenase (2-methylpropanoyl-transferring))
Source identifiers: MetaCyc 1.2.4.4-RXN
MetaNetX MNXR114962
